Organism: Mus musculus
Source: PhosphoSitePlus regulatory sites

Modified sites with a known effect (2):
- Y281 phosphorylation: SRQPEPLyENVNVVS | function: molecular association, regulation; phosphorylation | process: signaling pathway regulation | protein binding: GRB2 (induced) | note: inhibits ERK phosphorylation; regulates the BCR signaling pathway | PMID 34697226
- Y297 phosphorylation: NEVYSLVyHTPQVLE | function: phosphorylation | note: inhibits ERK phosphorylation | PMID 34697226

Protein: Fcrl1 (Fc receptor-like 1)
Protein type: Membrane protein, integral
UniProt: Q8R4Y0
